Pathway: malonyl-CoA biosynthesis
Organism: Sulfurimonas denitrificans (strain ATCC 33889 / DSM 1251) (Thiomicrospira denitrificans (strain ATCC 33889 / DSM 1251))

Class: Lipid metabolism

Sub-pathway: malonyl-CoA from acetyl-CoA
Step 1 of 1: Acetyl-coenzyme A carboxylase carboxyl transferase subunit alpha, gene accA (Suden_1608), UniProt Q30Q46, EC 2.1.3.15
  N(6)-carboxybiotinyl-L-lysyl-[protein] + acetyl-CoA = N(6)-biotinyl-L-lysyl-[protein] + malonyl-CoA [RHEA:54728]
  Location: Cytoplasm
  Function: Component of the acetyl coenzyme A carboxylase (ACC) complex. First, biotin carboxylase catalyzes the carboxylation of biotin on its carrier protein (BCCP) and then the CO(2) group is transferred by the carboxyltransferase to acetyl-CoA to form malonyl-CoA.
  Evidence for the pathway: by sequence model
